Text mining of the figure suggests these Homo sapiens genes: PC, TCIRG1, SLC16A7, SCO2, SLC25A4, INPP5K, SLC25A24, TSFM, NDUFB3, UQCRQ, NDUFS3, FLI1, GATA2, PIGA, OPA3, SFXN3, NME4, CBR3, ZFPM1, NDUFB4, ACOT13, ATP6AP2, SCO1, PYURF, COXFA4, NDUFA3, KCNN4, NDUFV3, NDUFB10, COXFA4L3, UQCR10, MTHFS, NDUFA12

Caption: PPI interaction network. (A) Network of essential genes. The GeneMANIA website of (B) key genes predicts the network of interactions among genes with similar functions. A’s inter-structured network is gathered and exported from the STRING database, with a minimum interaction score of 0.150. The Gene MANIA website collects and exports the interconnected network structure of (B) black circles with white slashes represent the input key genes, while black circles represent predicted functionally similar genes without white slashes. Red lines indicate physical interactions between genes, purple connections represent co-expression relationships, yellow connections represent predicted connections, purple connections represent co-localization relationships between genes, and sky blue lines represent pathway-related relationships between genes. PPI, protein–protein interaction
Paper: Unveiling the link between lactate metabolism and rheumatoid arthritis through integration of bioinformatics and machine learning. Fan Yang, et al. Sci Rep. 2024;14(NA). PMC11033278, F8
Pathway figure: PPI interaction network
